Pathway figure: Biosynthesis pathways of phospholipid components in archaea
Paper: Phylogenomic Investigation of Phospholipid Synthesis in Archaea. Jonathan Lombard, et al. Archaea. 2012;2012:630910. PMC3533463, F1
Candidate Homo sapiens genes, from OCR of the figure and alias matching: MVK, GIP, IDI2

Caption: Biosynthesis pathways of phospholipid components in archaea. Abbreviations for the archaeal mevalonate (MVA) pathway: AACT, acetoacetyl-CoA thiolase; HMGS, 3-hydroxy-3-methylglutaryl-CoA synthase; HMGR, 3-hydroxy-3-methylglutaryl-CoA reductase; MVK, mevalonate kinase; IPK, isopentenyl phosphate kinase; IDI2, isopentenyl diphosphate isomerase type II. GHMP, galactokinase-homoserine kinase-mevalonate kinase-phosphomevalonate kinase; IPPS, isoprenyl diphosphate synthases (asterisks indicate enzymes shared with the eukaryotic MVA pathway). Abbreviations for the hypothetical archaeal fatty acid (FA) synthesis pathway: ACC, acetyl-CoA carboxylase; PCC, propionyl-CoA carboxylase; KR-PhaB, beta-ketoacyl reductase; DH-MaoC/PhaJ, beta-hydroxyacyl dehydratase; ER, enoyl reductase; SDR, short-chain dehydrogenases/reductases. Abbreviations for the sn-glycerol-1-phosphate synthesis pathway: G1PDH, glycerol-1-phosphate dehydrogenase; DHQS, 3-dehydroquinate synthase; GDH, glycerol dehydrogenase; ADH, alcohol dehydrogenase. Abbreviations for the phospholipid assembly pathway: GGGPS, (S)-3-O-geranylgeranylglyceryl phosphate synthase; DGGGPS, (S)-2,3-di-O-geranylgeranylglyceryl phosphate synthase; GGR, geranylgeranyl reductase; CDSA, CDP diglyceride synthetase. (#) points to the ability of GGRs to reduce isoprenoids at different steps in the biosynthesis pathway. Names between parentheses indicate the family or superfamily to which belong the archaeal enzymes postulated to carry out particular functions on the basis of phylogenomic analyses.
